Possible Homo sapiens genes, matched automatically to the figure's text: IRF6, PRKAG2, PRKAA1, PRKAA2, PRKAB1, PRKAB2, PRKAG1, PRKAG3, IL10, IL37, CASP1, CASP2, CASP8, CASP9, CASP14, CASP12, CASP3, CASP4, CASP5, CASP6, CASP7, CASP10, TNF, NFKB1, NFKB2, REL, RELA, RELB

Caption: Physical activity and anti-inflammatory response in SARS-CoV2 infection. Regular physical activity may reduce the acute inflammatory response through at least five mechanisms: (1) by reducing the inflammatory signalling pathway mediated by TLRs; (2) by increasing anti-inflammatory cytokines such as IL-10 and IL-37 which could inhibit the TLR-inflammatory signalling cascade and mitigate the inflammatory action produced by the inflammasome; (3) by reducing lung inflammation through the activation of AMPK and promoting the conversion from Ang II to Ang 1–7; (4) presumably, by the activation of ACE2-Mas receptor vasodilator pathway, reducing lung inflammation and promoting some beneficial multi-organ effects; (5) most probably, by restoring nitric oxide (NO) levels, in order to counteract the endothelial dysfunction, thus contributing to pulmonary vasodilation and antithrombotic activity
Paper: Molecular mechanisms involved in the positive effects of physical activity on coping with COVID-19. Ersilia Nigro, et al. Eur J Appl Physiol. 2020;120(12):2569-2582. PMC7471545, F1
Pathway figure: Physical activity and anti-inflammatory response in SARS-CoV2 infection
